Text mining of the figure suggests these Homo sapiens genes: PPARGC1A, IL6, ATF6, EIF2AK3, DDIT3

Caption: This diagram illustrates how exercise influences ER stress pathways in skeletal muscle. Key components include the activation of PGC-1α, which interacts with cleaved ATF6α to promote an adaptive UPR. Exercise also increases ER chaperones and induces fluctuations in intracellular calcium (Ca2+), which can trigger PERK pathway activation. While the PERK/eIF2α/CHOP axis may exert negative regulation, deletion of CHOP improves muscle adaptation. Additionally, IL-6-mediated inflammation contributes to ER stress modulation, highlighting the complexity and specificity of UPR pathway roles in exercise adaptation
Paper: Targeting ER stress in skeletal muscle through physical activity: a strategy for combating neurodegeneration-associated muscle decline. Zhanguo Su, et al. Front Mol Neurosci. 2025;18(NA). PMC12582937, F4
Pathway figure: This diagram illustrates how exercise influences ER stress pathways in skeletal muscle
